Organism: Clostridium sp. OhILAs
Source: RegPrecise 3
Regulator type: RNA regulatory element
Size: 2 genes in 1 operons
Method: comparative genomics reconstruction; positions are relative to the first gene's start codon

Regulated operons:
Operon hisS-aspS
  Element: ATGGAATGCGATGAT... at -283 (score 123.7)
  hisS (Clos_1710): Histidyl-tRNA synthetase (EC 6.1.1.21)
  aspS (Clos_1709): Aspartyl-tRNA synthetase (EC 6.1.1.12)

Regulon: T-box(Asp) regulon
Biological process: Amino acid metabolism
Effector: Asp-tRNA
Regulator family: RF00230
Regulog: T-box(Asp) - Clostridiaceae
